MNXR122370: RXN-8543.c

Reaction: diphosphate + alpha-himachalene = (2E,6E)-farnesyl diphosphate
Mass and charge balanced.
Compounds:
- diphosphate (MNXM11; chebi:33019), HO7P2, charge -3, SMILES [H]OP(=O)([O-])OP(=O)([O-])[O-]
- alpha-himachalene (MNXM6162; chebi:49214), C15H24, charge 0, SMILES C=C1CCCC(C)(C)C2C=C(C)CCC12
- (2E,6E)-farnesyl diphosphate (MNXM1363833; chebi:175763), C15H25O7P2, charge -3, SMILES CC(C)=CCC/C(C)=C/CC/C(C)=C/COP(=O)([O-])OP(=O)([O-])[O-]
EC numbers: 4.2.3; 4.2.3.-; 4.2.3.56 (gamma-humulene synthase)

The same reaction in each source database:
- MetaCyc RXN-8543: (2E,6E)-farnesyl diphosphate => alpha-himachalene + diphosphate
- Rhea 25476: (2E,6E)-farnesyl diphosphate = alpha-himachalene + diphosphate
- ModelSEED rxn24996 (RXN-8543.c): Farnesyldiphosphate = PPi + H+ + alpha-himachalene
